Reaction: PMF [side 1] + (R)-glycerate [side 1] = PMF [side 2] + (R)-glycerate [side 2]
Mass and charge balanced. Transport between compartments.
Compounds:
- PMF (MNXM01; mnx:PMF), H, charge 1, SMILES [H+]
- (R)-glycerate (MNXM1136254; chebi:16659), C3H5O4, charge -1, SMILES O=C([O-])[C@H](O)CO

The same reaction in each source database:
- BiGG: (R)-Glycerate [cytosol] + H+ [cytosol] = (R)-Glycerate [periplasm] + H+ [periplasm]
- MetaCyc: D-glycerate [outside] + H+ [outside] <=> D-glycerate [inside] + H+ [inside]
- Rhea: (R)-glycerate(in) + H(+)(in) = (R)-glycerate(out) + H(+)(out)
- ModelSEED: H+ [outside] + Glycerate [outside] = H+ [inside] + Glycerate [inside]

Names: D-glycerate transport via proton symport, reversible (periplasm); D-glycerate:proton symport; D-glycerate transp or t (proton symp or t); D-glycerate transport (proton symport); D-glycerate transport via proton symport, reversible; GLYCAt2rpp; GLYCRt2

Source identifiers: BiGG GLYCAt2rpp, MetaCyc TRANS-RXN0-523, Rhea 70927, ModelSEED rxn08644, ModelSEED rxn13711
MetaNetX MNXR145092
